2',3'-dialdehyde ATP
Rattus norvegicus, Comparative Toxicogenomics Database, MeSH C017199

Effects on cell and tissue processes:
- 2',3'-dialdehyde ATP inhibits the reaction [[3'-O-(4-benzoyl)benzoyladenosine 5'-triphosphate binds to and results in increased activity of P2RX7 protein] which results in increased cell death], in Retinal Ganglion Cells, Cells, Cultured (PMID 15914640)
- 2',3'-dialdehyde ATP inhibits the reaction [3'-O-(4-benzoyl)benzoyladenosine 5'-triphosphate affects cellular calcium ion homeostasis], in Aorta (PMID 25704409)
- 2',3'-dialdehyde ATP inhibits the reaction [3'-O-(4-benzoyl)benzoyladenosine 5'-triphosphate results in increased vasoconstriction], in Aorta (PMID 25704409)
- 2',3'-dialdehyde ATP inhibits the reaction [[Adenosine Triphosphate affects xenobiotic transport] which results in increased uptake of YO-PRO 1], in Astrocytes, Cells, Cultured (PMID 18942742)
